Pathway figure: Acute glucose starvation activates the nuclear localization signal of a stress-specific yeast transcription factor
Paper: Acute glucose starvation activates the nuclear localization signal of a stress-specific yeast transcription factor. Wolfram Görner, et al. EMBO J. 2002 Jan 15;21(1-2):135-144. PMC125342, F9
Text mining of the figure suggests these Homo sapiens genes: TPK1, NES, HDAC2, DLL4, PHGDH

Caption: Fig. 9. A model for the integration of different environmental signals through distinct functional domains of Msn2. Glucose signals could take two possible routes, namely cAMP-dependent and -independent routes, to regulate cAPK via Bcy1. cAPK antagonizes nuclear accumulation of Msn2 by targeting two domains. One of the targets, the NLS, is directly modified and provides an exclusive regulatory element for cAPK. In contrast, the region responsible for Msn2 nuclear export and/or retention is reacting promiscuously to signals generated by generic stress, signals from the TOR pathway and cAPK.
